Reaction: 1-20:5(5Z,8Z,11Z,14Z,17Z)-2-lysophosphatidylcholine (MNXM1091654) + (5Z,8Z,11Z,14Z,17Z)-eicosapentaenoyl-CoA (MNXM1105681) = Phosphatidylcholine(20:5(5Z,8Z,11Z,14Z,17Z)/20:5(5Z,8Z,11Z,14Z,17Z)) (MNXM1093792) + CoA (MNXM727276)
Not balanced or not checked.

The same reaction in each source database:
- BiGG: Coenzyme A + Phosphatidylcholine(20:5(5Z,8Z,11Z,14Z,17Z)/20:5(5Z,8Z,11Z,14Z,17Z)) = Timnodonyl coenzyme A + 1-20:5(5Z,8Z,11Z,14Z,17Z)-2-lysophosphatidylcholine

Names: 2-lysophosphatidylcholine O-acyl transferase (20:5(5Z,8Z,11Z,14Z,17Z)/20:5(5Z,8Z,11Z,14Z,17Z))

Source identifiers: BiGG LPCAT_EPA_EPA_sn2_c
MetaNetX MNXR159247
